Regulator: UPF3B
Type: protein
Organism: Homo sapiens
Identifier: Q9BZI7
Protein name: Regulator of nonsense transcripts 3B

Targets:
- UPF3B up-regulates the activity of UPF1 by binding. PMID 18066079
- UPF3B is a component of Upf-EJC (complex). PMID 17803942